Relations of Homo sapiens TRE-TTC9-1 in Comparative Toxicogenomics Database, through Pathway Commons

TRE-TTC9-1 is affected by sulforaphane [PMID 26833863].